Physostigmine
Dugesia japonica, Comparative Toxicogenomics Database, MeSH D010830

Interactions in context:
- CHAT affects the susceptibility to Physostigmine (PMID 20338223)

Effects on cell and tissue processes:
- Physostigmine results in decreased cholinesterase activity, in Body Regions (PMID 29167930)
- Physostigmine results in decreased locomotion involved in locomotory behavior (PMID 29167930)
- Physostigmine results in increased multicellular organism adhesion to substrate (PMID 29167930)
- Physostigmine results in decreased response to heat (PMID 29167930)
